# mmu-miR-1247-5p

Organism: Mus musculus
Source: miRTarBase
Content: experimentally tested microRNA to target interactions; genes are those of the organism named

Weak evidence from HITS-CLIP, PMID 21258322 (2):
- Synj2bp (synaptojanin 2 binding protein)
- Trappc9 (trafficking protein particle complex 9)
